Candidate Homo sapiens genes, from OCR of the figure and alias matching: FAS, FADD, BID

Caption: Death receptor pathway via Fas ligand and Fas receptor. DD - the specific "death domain"; DISC- death-inducing signaling complex (From: Pećina-Šlaus N. Acta Medica Croatica. Supplement., 63 (Suppl. 2); 13-19, 2009.)
Paper: Wnt signal transduction pathway and apoptosis: a review. Nives Pećina-Šlaus. Cancer Cell Int. 2010;10:22-22. PMC2908610, F1
Pathway figure: Death receptor pathway via Fas ligand and Fas receptor
